3-methylquinoline degradation (MetaCyc pathway; reactions matched in BKMS-react)

1. 5,6-dihydroxy-3-methyl-2-oxo-1,2,5,6-tetrahydroquinoline + NAD+ = 5,6-dihydroxy-3-methyl-2-oxo-1,2-dihydroquinoline + NADH + H+
   enzyme: 5,6-dihydroxy-3-methyl-2-oxo-1,2,5,6-tetrahydroquinoline dehydrogenase (EC 1.3.1.65)
   note: natural substrates
   ids: KEGG R05312; MetaCyc RXN-643; BRENDA BR29443
2. 3-methylquinoline + H2O + oxidized electron carrier = 3-methyl-2-oxo-1,2-dihydroquinoline + reduced two electron carrier
   enzyme: quinoline 2-oxidoreductase (EC 1.3.99.17)
   note: natural substrates, generic
   ids: MetaCyc RXN-641
3. 5,6-dihydroxy-3-methyl-2-oxo-1,2-dihydroquinoline + dioxygen = H+ + 3-methyl-5-hydroxy-6-(3-carboxy-3-oxopropenyl)-1H-2-pyridon
   enzyme:  (EC 1.13.11)
   note: natural substrates
   ids: MetaCyc RXN-644
4. 3-Methyl-2-oxo-1,2-dihydroquinoline + NADH + O2 = 5,6-Dihydro-5,6-dihydroxy-(3-methyl-)2-oxo-1,2-dihydroquinoline + NAD+
   enzyme: 2-Hydroxyquinoline 5,6-dioxygenase (EC 1.14.12.16)
   note: natural substrates
   ids: MetaCyc RXN-642; BRENDA BS2762
5. 3-methyl-5-hydroxy-6-(3-carboxy-3-oxopropenyl)-1H-2-pyridon + H2O = 2,5,6-trihydroxy-3-methylpyridine + 2-oxobut-3-enanoate
   enzyme:  (EC 4.2.1)
   note: natural substrates
   ids: MetaCyc RXN-645
Gene names in square brackets are Swiss-Prot proteins with that EC number.